# Uncharacterized ABC transporter ATP-binding protein ydcT (ydcT, b1441, UniProt P77795)

Organism: Escherichia coli K-12 MG1655
Location: Cytoplasmic
General function: Involved in nucleotide binding
Specific function: Probably part of a binding-protein-dependent transport system ydcSTUV. Probably responsible for energy coupling to the transport system

## Metabolites
Adenosine triphosphate; ADP; Hydrogen ion; Phosphate; Putrescine; Spermidine; Water

## Gene Ontology
Component: ATP-binding cassette (ABC) transporter complex; macromolecular complex; protein complex
Function: adenyl nucleotide binding; adenyl ribonucleotide binding; ATP binding; ATPase activity; binding; catalytic activity; hydrolase activity; hydrolase activity, acting on acid anhydrides; hydrolase activity, acting on acid anhydrides, catalyzing transmembrane movement of substances; hydrolase activity, acting on acid anhydrides, in phosphorus-containing anhydrides; nucleoside binding; nucleoside-triphosphatase activity; nucleotide binding; purine nucleoside binding; pyrophosphatase activity; transporter activity
Process: establishment of localization; transport

## References
PMID 9097039, PMID 9278503, PMID 16738553